Kinetic measurements of one enzymatic reaction
Methanothermus fervidus: glyceraldehyde-3-phosphate dehydrogenase (NAD(P)+) (phosphorylating) (EC 1.2.1.59).
  forward direction; rate law Michaelis-Menten; pH 8, 40 °C; concentration(D-Glyceraldehyde 3-phosphate) 0.002 M, Km(NADP+) 3e-06 M, concentration(Arsenate) 0.12 M, Vmax 7.167e-05 katal g^-1
Pisum sativum: glyceraldehyde-3-phosphate dehydrogenase (NADP+) (EC 1.2.1.9), GAPN (P81406). Source: D-glyceraldehyde 3-phosphate dehydrogenases of higher plants (PMID 4387009).
  forward direction; tissue shoot; rate law Michaelis-Menten; pH 8.5, 25 °C; concentration(D-Glyceraldehyde 3-phosphate) 2e-05 to 0.005 M, Km(D-Glyceraldehyde 3-phosphate) 0.000257 M, concentration(Arsenate) 0.009 M, concentration(NADP+) 0.0005 M
  forward direction; tissue shoot; rate law Michaelis-Menten; pH 8.5, 25 °C; concentration(Arsenate) 0.009 M, concentration(D-Glyceraldehyde 3-phosphate) 0.002 M, concentration(NADP+) 9e-06 to 0.001 M, Km(NADP+) 0.000112 M
  forward direction; tissue shoot; inhibited by Sedoheptulose 1,7-bisphosphate; rate law Competitive inhibition; pH 8.5, 25 °C; concentration(D-Glyceraldehyde 3-phosphate) 8e-05 to 0.004 M, concentration(Arsenate) 0.009 M, Ki(Sedoheptulose 1,7-bisphosphate) 0.0006 M, concentration(NADP+) 0.0005 M, concentration(Sedoheptulose 1,7-bisphosphate) 0.0005 M

Reaction: D-Glyceraldehyde 3-phosphate + NADP+ + Arsenate <-> H+ + NADPH + 3-Phospho-D-glyceroyl arsenate (SABIO-RK)
MetaNetX Reaction: MNXR133868